ATG10-AS1 (Homo sapiens): relations recorded in Comparative Toxicogenomics Database

ATG10-AS1 is affected by sodium arsenite [PMID 25879800].